Zinc
Daphnia magna, Comparative Toxicogenomics Database, MeSH D015032

Zinc results in increased expression of mRNA:
- AHCY, SEL1L (PMID 20719420)
- PRDX6 (PMID 20580408)

Zinc results in decreased expression of mRNA:
- CPAP3-D2, MFAS, URAH (PMID 20580408)
